A compound

Properties:
Formula: C11H15NO
Exact mass: 177.1154
Mol weight: 177.24

Classification:
Narcotics and psychotropics in Japan [br08308.html] > Narcotics by Cabinet Order Article 1 (163 substances)

The compound described above: Ethcathinone
KEGG compound C22705
Also called: 2-Ethylamino-1-phenylpropan-1-one

Cross-references:
CAS: 18259-37-5
PubChem: 497620060
